Organism: Escherichia coli (strain K12)

Member: 7-cyano-7-deazaguanine synthase, gene queC (b0444), UniProt P77756, EC 6.3.4.20
  7-carboxy-7-carbaguanine + NH4(+) + 2 ATP => 7-cyano-7-carbaguanine + 2 AMP + 2 diphosphate + 2 H(+) [RHEA:27982]
  7-carboxy-7-carbaguanine + ATP + H(+) => 7-carboxyadenylyl-7-carbaguanine + diphosphate [RHEA:85175]
  7-carboxyadenylyl-7-carbaguanine + NH4(+) => 7-amido-7-carbaguanine + AMP + 2 H(+) [RHEA:85179]
  7-amido-7-carbaguanine + ATP => 7-iminomethyladenylyl-7-carbaguanine + diphosphate [RHEA:85183]
  7-iminomethyladenylyl-7-carbaguanine => 7-cyano-7-carbaguanine + AMP + H(+) [RHEA:85187]
  Cofactors: Zn(2+)
  Evidence for the pathway: by sequence model
Member: 6-carboxy-5,6,7,8-tetrahydropterin synthase, gene queD (b2765), UniProt P65870, EC 4.1.2.50
  7,8-dihydroneopterin 3'-triphosphate + H2O => 6-carboxy-5,6,7,8-tetrahydropterin + triphosphate + acetaldehyde + 2 H(+) [RHEA:27966] PMID:19231875, PMID:24990950
  L-sepiapterin + H2O => 6-carboxy-5,6,7,8-tetrahydropterin + acetaldehyde + H(+) [RHEA:32147] PMID:19231875, PMID:24816091, PMID:24990950
  6-pyruvoyl-5,6,7,8-tetrahydropterin + H2O => 6-carboxy-5,6,7,8-tetrahydropterin + acetaldehyde + H(+) [RHEA:83627] PMID:19231875
  Cofactors: Zn(2+)
  Function: Catalyzes the conversion of 7,8-dihydroneopterin triphosphate (H2NTP) to 6-carboxy-5,6,7,8-tetrahydropterin (CPH4) and acetaldehyde (PubMed:19231875, PubMed:24990950). This reaction is the second step in the biosynthesis of 7-cyano-7-deazaguanine (preQ(0)), an intermediate in the biosynthesis of the 7-deazapurine nucleoside queuosine (Probable). Can also convert 6-pyruvoyltetrahydropterin (PPH4) as well as sepiapterin to CPH4; these 2 compounds may be intermediates in the reaction from H2NTP to CPH4 (PubMed:19231875, PubMed:24990950).
  Evidence for the pathway: curator inference (PMID:19231875)
Member: 7-carboxy-7-deazaguanine synthase, gene queE (b2777), UniProt P64554, EC 4.3.99.3
  6-carboxy-5,6,7,8-tetrahydropterin + H(+) = 7-carboxy-7-carbaguanine + NH4(+) [RHEA:27974]
  Cofactors: [4Fe-4S] cluster, S-adenosyl-L-methionine, Mg(2+)
  Evidence for the pathway: by sequence model

Pathway: 7-cyano-7-deazaguanine biosynthesis (purine metabolism) in Escherichia coli (strain K12).
